Organism: Homo sapiens

Ligands in cell-cell communication lists:
- MIA (Melanoma-derived growth regulatory protein): listed by Baccin 2019 (via LIANA), CellTalkDB, Cellinker (via LIANA), LIANA consensus, LRdb, NicheNet v2, OmniPath ligrecextra, Ramilowski 2015, connectomeDB2020, iTALK; secreted ligand; literature supported; PMID 19200257
- CDH12 (Cadherin-12): listed by NicheNet v1; predicted
- CDH15 (Cadherin-15): listed by NicheNet v1; predicted
- CDH6 (Cadherin-6): listed by NicheNet v1; predicted
- [this receptor] (Cadherin-7): listed by CellPhoneDB v5; Adhesion by Cadherin; adhesion-adhesion
- CDH9 (Cadherin-9): listed by NicheNet v1; predicted
- FGF21 (Fibroblast growth factor 21): listed by NicheNet v1; predicted
- M0R343: listed by OmniPath ligrecextra

Receptor: CDH7
Protein name: Cadherin-7